Schematic model of IGF1R-evoked and p110Beta-evoked resistance to p110A inhibition in PIK3CA mutant breast cancer cells
Activation of IGF1R/p110β/AKT/mTOR confers resistance to α-specific PI3K inhibition. Cedric Leroy, et al. Breast Cancer Res. 2016;18:41. PMC4820873, Fig. 6

Schematic model of IGF1R-evoked and p110β-evoked resistance to p110α inhibition in PIK3CA mutant breast cancer cells. Schematics illustrating a the steady state of the PI3K pathway in PIK3CA mutant breast cancer, and b the identified feedback loop triggered by inhibition of p110α (BYL719) and offset by c IGF1R (AEW541) or d p110β (AZD6482) inhibition at the cellular level. IGF1R insulin growth factor receptor, mTOR mechanistic target of rapamycin, PI3K phosphatidylinositol 3-kinase

Text mining of the figure suggests these Homo sapiens genes: PIK3CA, IGF1, IRS2, IRS1, IGF1R, MTOR
